A compound

[Properties]
Formula: C3H8O3
Exact mass: 92.0473
Mol weight: 92.09

[Reactions]
sn-Glycerol 3-phosphate + H2O <=> this compound + Orthophosphate (R00841, EC 3.1.3.21)
ATP + this compound <=> ADP + sn-Glycerol 3-phosphate (R00847, EC 2.7.1.30)
sn-Glycerol 3-phosphate + D-Glucose <=> this compound + D-Glucose 6-phosphate (R00850, EC 2.7.1.142)
this compound + NAD+ <=> Glycerone + NADH + H+ (R01034, EC 1.1.1.6)
this compound + NAD+ <=> D-Glyceraldehyde + NADH + H+ (R01036, EC 1.1.1.21, 1.1.1.72)
this compound + NADP+ <=> Glycerone + NADPH + H+ (R01039, EC 1.1.1.156)
this compound + NADP+ <=> D-Glyceraldehyde + NADPH + H+ (R01041, EC 1.1.1.2, 1.1.1.21)
Glycerol 2-phosphate + H2O <=> this compound + Orthophosphate (R01043, EC 3.1.3.19)
Diphosphate + this compound <=> Orthophosphate + sn-Glycerol 1-phosphate (R01044, EC 2.7.1.79)
this compound + Acceptor <=> Glycerone + Reduced acceptor (R01045, EC 1.1.99.22)
this compound <=> 3-Hydroxypropanal + H2O (R01047, EC 4.2.1.30)
3-beta-D-Galactosyl-sn-glycerol + H2O <=> D-Galactose + this compound (R01104, EC 3.2.1.22)
this compound + Fatty acid <=> Triacylglycerol (R01350, EC 3.1.1.34)
1-Acylglycerol + H2O <=> this compound + Fatty acid (R01351, EC 3.1.1.23)
2-Acylglycerol + H2O <=> this compound + Fatty acid (R01352, EC 3.1.1.23)
sn-Glycero-3-phosphocholine + H2O <=> this compound + Choline phosphate (R02591, EC 3.1.4.38)
sn-Glycero-3-phospho-1-inositol + H2O <=> this compound + Inositol 1-phosphate (R03331, EC 3.1.4.43)
3-beta-D-Galactosyl-sn-glycerol + H2O <=> Galactose + this compound (R03616, EC 3.2.1.-)
1-Acylglycerol + H2O <=> this compound + Carboxylate (R07293, EC 3.1.1.79)
sn-Glycerol 1-phosphate + H2O <=> this compound + Orthophosphate (R07298, EC 3.1.3.21)
2 Phosphatidylglycerol <=> Cardiolipin + this compound (R07390, EC 2.7.8.-)
1-Hydroxyalkyl-sn-glycerol <=> Aldehyde + this compound (R08372)
DL-Glycerol 1-phosphate + H2O <=> this compound + Orthophosphate (R08658, EC 3.1.3.21)
L-Glyceraldehyde + NADPH + H+ <=> this compound + NADP+ (R10563, EC 1.1.1.372)
2-O-(alpha-D-Glucopyranosyl)glycerol + Orthophosphate <=> beta-D-Glucose 1-phosphate + this compound (R11127, EC 2.4.1.332)
2-O-(alpha-D-Glucopyranosyl)glycerol + Orthophosphate <=> D-Glucose 1-phosphate + this compound (R12243, EC 2.4.1.359)

[Pathways]
Pentose and glucuronate interconversions (map00040)
Galactose metabolism (map00052)
Glycerolipid metabolism (map00561)
Metabolic pathways (map01100)
Biosynthesis of secondary metabolites (map01110)
Microbial metabolism in diverse environments (map01120)
ABC transporters (map02010)
Thermogenesis (map04714)
Retrograde endocannabinoid signaling (map04723)
Regulation of lipolysis in adipocytes (map04923)

[Modules]
Acylglycerol degradation (M00098)
Galacturonate degradation, fungi, galacturonate => this compound (M00630)

[Classification]
Compounds with biological roles > Carbohydrates > Monosaccharides > Sugar alcohols

Name of this compound: Glycerol
KEGG compound C00116
Also called: Glycerin; 1,2,3-Trihydroxypropane; 1,2,3-Propanetriol

[Comment]
Same as: D00028

[Cross-references]
CAS: 56-81-5
PubChem: 3416
ChEBI: 17754
KNApSAcK: C00001163
PDB-CCD: GOL[PDBj]
J-GLOBAL: J1.916J
